MNXR170863: reaction in the MetaNetX namespace

Reaction: N-(acetyl)-sphing-4-enine (MNXM1107513) + 1-octadecanoyl-2-(9Z-octadecenoyl)-sn-glycero-3-phospho-(1'-sn-glycerol) (MNXM73830) = 2-(9Z-octadecenoyl)-sn-glycero-3-phospho-(1'-sn-glycerol) (MNXM1369647) + 1-octadecanoyl-N-(acetyl)-sphing-4-enine (MNXM146051)
Mass and charge balanced.

The same reaction in each source database:
- Rhea 57144: 1-octadecanoyl-2-(9Z-octadecenoyl)-sn-glycero-3-phospho-(1'-sn-glycerol) + N-(acetyl)-sphing-4-enine = 2-(9Z-octadecenoyl)-sn-glycero-3-phospho-(1'-sn-glycerol) + 1-octadecanoyl-N-(acetyl)-sphing-4-enine
